Target: PSMD5
Organism: Homo sapiens
Identifier: Q16401
Protein name: 26S proteasome non-ATPase regulatory subunit 5

Regulation collected from pathway and interaction resources:
- Signalling regulators without a cited paper, each inhibits PSMD5: SNCA [Wang]
- FOXP3 (Forkhead box protein P3) regulates transcription of PSMD5 [HTRIdb; PMID 20554955]
- Small molecules without a cited paper, each acts on PSMD5: 11556711, 387447 [CancerDrugsDB]
- Binding partners, no direction known: ADRM1 [HINT, Wang; PMID 19490896, 33961781]; PSMA1 [Macrophage, Wang; PMID 15653075, 9620878, 9741626]; PSMA2 [Macrophage, Wang; PMID 15653075, 9620878, 9741626]; PSMA3 [Macrophage, Wang; PMID 15653075, 9620878, 9741626]; PSMA4 [Macrophage, Wang; PMID 15653075, 9620878, 9741626]; PSMA5 [Macrophage, Wang; PMID 15653075, 9620878, 9741626]; PSMA6 [Macrophage, Wang; PMID 15653075, 9620878, 9741626]; PSMA7 [Macrophage, Wang; PMID 15653075, 9620878, 9741626]; PSMB1 [Macrophage, Wang; PMID 9620878, 9741626]; PSMB10 [Macrophage, Wang; PMID 15653075]; PSMB2 [Macrophage, Wang; PMID 9620878, 9741626]; PSMB3 [Macrophage, Wang; PMID 15653075, 9620878, 9741626]; PSMB4 [Macrophage, Wang; PMID 15653075, 9620878, 9741626]; PSMB5 [Macrophage, Wang; PMID 9620878, 9741626]; PSMB6 [Macrophage, Wang; PMID 15653075, 9620878, 9741626]; PSMB7 [Macrophage, Wang; PMID 15653075, 9620878, 9741626]; PSMB8 [Macrophage, Wang; PMID 15653075, 9620878, 9741626]; PSMB9 [Macrophage, Wang; PMID 15653075]; PSMC1 [HINT, HPRD, HuRI, IntAct, Macrophage, SPIKE, Wang; PMID 10625621, 19490896, 22901813, 26496610, 30217970, 33961781, 25416956, 31515488, 32296183, 9476896, 16189514]; PSMC2 [HINT, HPRD, HuRI, IntAct, Macrophage, SPIKE, Wang; PMID 10625621, 19490896, 30217970, 33961781, 16189514, 21516116, 25416956, 27107012, 31515488, 32296183, 9476896]; PSMC3 [HINT, Macrophage, Wang; PMID 19490896, 33961781, 9476896]; PSMC4 [HINT, Macrophage, Wang; PMID 19490896, 33961781, 9476896]; PSMC5 [HINT, Macrophage, Wang; PMID 19490896, 33961781, 9476896]; PSMC6 [HINT, Macrophage, Wang; PMID 19490896, 33961781, 9476896]; PSMD1 [HINT, Macrophage, Wang; PMID 19490896, 33961781, 9476896]; PSMD11 [Macrophage, Wang; PMID 9476896]; PSMD12 [HINT, Wang; PMID 19490896, 33961781]; PSMD13 [HINT, Macrophage, Wang; PMID 19490896, 33961781, 9476896]; PSMD14 [HINT, Wang; PMID 19490896, 33961781]; PSMD2 [HINT, HPRD, Macrophage, SPIKE, Wang; PMID 10625621, 19490896, 33961781, 9476896, 16189514]
- Binding partners, no direction known: PSMD3 [HINT, Macrophage, Wang; PMID 19490896, 33961781, 9476896]; PSMD4 [HINT, Macrophage, Wang; PMID 19490896, 33961781, 9476896]; PSMD6 [HINT, Macrophage, Wang; PMID 19490896, 33961781, 9476896]; PSMD7 [HINT, Macrophage, Wang; PMID 19490896, 33961781, 9476896]; PSMD8 [HINT, Macrophage, Wang; PMID 19490896, 33961781, 9476896]

Intercellular roles and location: intracellular